The Plant Substituted Polycyclic Aromatic Hydrocarbon Uptake (sub-PAH) Family (TC 9.C.23)
============================================================

Transporter Classification Database family. Class 9: Incompletely Characterized Transport Systems; subclass 9.C: Functionally characterized transporters lacking identified sequences.

The Plant Substituted Polycyclic Aromatic Hydrocarbon Uptake (sub-PAH-U) Family Substituted polycyclic aromatic hydrocarbons (sub-PAHs) are highly toxic and ubiquitous (Yang et al. 2024), but the accumulation of sub-PAHs in crop roots is unclear. In the study by Yang et al. 2024, the accumulation mechanism of sub-PAHs in crop roots was systematically disclosed by hydroponic experiments from the perspectives of utilization, uptake, and elimination. The obtained results showed an interesting phenomenon that despite not having the strongest hydrophobicity among five sub-PAHs, nitro-PAHs (including 9-nitroanthracene and 1-nitropyrene) displayed the strongest accumulation potential in the roots of legume plants, including mung bean and soybean. The nitrogen-deficient experiments, inhibitor experiments, and transcriptomics analysis revealed that nitro-PAHs could be utilized by legumes as a nitrogen source, thus being significantly absorbed by active transport, which relies on amino acid transporters driven by H+-ATPase. Molecular docking simulation further demonstrates that the nitro group is a significant determinant of interaction with an amino acid transporter. Moreover, the depuration experiments indicate that the nitro-PAHs may enter the root cells, further slowing their elimination rates and enhancing the accumulation potential in legume roots. These results shed light on a previously unappreciated mechanism for root accumulation of sub-PAHs, which may affect their biogeochemical processes in soils (Yang et al. 2024).